Pathway: fatty acid biosynthesis
Organism: Clostridium novyi (strain NT)

Class: Lipid metabolism

Member: Beta-ketoacyl-[acyl-carrier-protein] synthase III, gene fabH (NT01CX_0921), UniProt A0PXB6, EC 2.3.1.180
  malonyl-[ACP] + acetyl-CoA + H(+) = 3-oxobutanoyl-[ACP] + CO2 + CoA [RHEA:12080]
  Location: Cytoplasm
  Evidence for the pathway: by sequence model
